Causal activity model. Organism: Rattus norvegicus.

1. ATPase binding, enabled by Plk2 [physical interaction: PMID 20802490]
   input: Nsf [PMID 20802490]
   part of: positive regulation of receptor internalization [PMID 20802490]
   small-molecule activator (+): ATP
   directly negatively regulates (-) step 2 (Nsf ionotropic glutamate receptor binding) [physical interaction: PMID 20802490]

2. ionotropic glutamate receptor binding, enabled by Nsf [physical interaction: PMID 11931741]
   part of: AMPA glutamate receptor clustering [PMID 20802490]

Gene products: Nsf, Plk2

Model: Plk2 receptor internalization (rat)